# CaM-KI group

Organism: Rattus norvegicus
Source: Phospho.ELM

Substrates and sites (2):
- Numb (NUMB, endocytic adaptor protein): S264 APIEQLARQGSFRGFPALSQK; PMID 16105844, 17022975
- Syn1 (synapsin I): S9 MNYLRRRLSDSNFMANLPN; PMID 3118371
